MNXR140163: RXN-10112.c

Reaction: (3-chloro-4-hydroxyphenyl)acetic acid (MNXM14530) + a reduced two electron carrier (MNXM36) = 4-hydroxyphenylacetate (MNXM735208) + chloride (MNXM735978) + Acceptor (MNXM8975)
Not balanced or not checked.
Compounds:
- (3-chloro-4-hydroxyphenyl)acetic acid (MNXM14530; chebi:47106), C8H7ClO3, charge 0, SMILES O=C(O)CC1=CC(Cl)=C(O)C=C1
- a reduced two electron carrier (MNXM36; metacycM:Donor-H2), H4*, charge 0, SMILES [H][*]([H])([H])[H]
- 4-hydroxyphenylacetate (MNXM735208; chebi:48999), C8H7O3, charge -1, SMILES O=C([O-])CC1=CC=C(O)C=C1
- chloride (MNXM735978; chebi:17996), Cl, charge -1, SMILES [Cl-]
- Acceptor (MNXM8975; keggC:C00028)
EC numbers: 1.21.99.M3; 1.97.1.-

The same reaction in each source database:
- MetaCyc RXN-10112: (4-hydroxyphenyl)acetate + chloride + an oxidized electron carrier + H+ <= 3-chloro-4-hydroxyphenylacetate + a reduced two electron carrier
- ModelSEED rxn20863 (RXN-10112.c): 3-chloro-4-hydroxyphenylacetate + Donor-H2 = H+ + Cl- + 4-Hydroxyphenylacetate + Acceptor
